RHEA:65764: a 3'-end 2'-deoxyribonucleotide-(2,3-dehydro-2,3-deoxyribose 5'-phosphate)-DNA + H2O = (2E,4S)-4,5-dihydroxypent-2-enal + a 3'end (2'-deoxyribonucleotide 3'-phosphate)-DNA + H(+)

Left side:
- a 3'-end 2'-deoxyribonucleotide-(2,3-dehydro-2,3-deoxyribose 5'-phosphate)-DNA: GENERIC:16897; reactive part 3'-end deoxyribonucleotide 2,3-dehydro-2,3-deoxyribose phosphate residue (CHEBI:157695)
- H2O [water]: CHEBI:15377; formula H2O, charge 0; SMILES O
Right side:
- (2E,4S)-4,5-dihydroxypent-2-enal: CHEBI:157706; formula C5H8O3, charge 0; SMILES O=C/C=C/[C@H](O)CO
- a 3'end (2'-deoxyribonucleotide 3'-phosphate)-DNA: GENERIC:13864; reactive part 3'-end deoxyribonucleotide 3'-phosphate residue (CHEBI:138147)
- H(+) [hydron]: CHEBI:15378; formula H, charge 1; SMILES [H+]
Reaction SMILES (left to right): *[C@H]1C[C@H](OP(=O)([O-])OC[C@@H](O)/C=C/C=O)[C@@H](COP(*)(=O)[O-])O1.[H]O[H]>>O=C/C=C/[C@H](O)CO.*[C@H]1C[C@H](OP(=O)([O-])[O-])[C@@H](COP(*)(=O)[O-])O1.[H+]
Status: approved, chemically balanced.
Gene Ontology function: GO:0106334 3'-deoxyribose phosphate lyase activity

Literature: PMID:21276450, PMID:22375014
